MNXR196332: Delta(6)-protoilludene synthase

Reaction: diphosphate (MNXM11) + 3 H(+) (MNXM1) + Delta(6)-protoilludene (MNXM97233) = farnesyl diphosphate (MNXM1363834)
Mass and charge balanced.
EC numbers: 4.2.3.135 (Delta(6)-protoilludene synthase)

The same reaction in each source database:
- SABIO-RK 15399: trans,trans-Farnesyl diphosphate = Diphosphate + 6-Protoilludene
